Regulator: IFNAR1
Type: protein
Organism: Homo sapiens
Identifier: P17181
Protein name: Interferon alpha/beta receptor 1

Targets:
IFNAR1 is a component of IFNAR (complex). PMID 11278538
IFNAR1 up-regulates the activity of PI3K (complex) by phosphorylation. PMID 21631354